Ortholog: serine/threonine-protein kinase Nek3
KEGG ortholog K20873
Symbol: NEK3
EC: 2.7.11.1

[Functional classification]
- KEGG Orthology (KO) > Brite Hierarchies > Protein families: metabolism > Protein kinases
- KEGG Orthology (KO) > Brite Hierarchies > Protein families: genetic information processing > Chromosome and associated proteins
- Enzymes > 2. Transferases > 2.7  Transferring phosphorus-containing groups > 2.7.11  Protein-serine/threonine kinases > 2.7.11.1  non-specific serine/threonine protein kinase
- Protein kinases > Serine/threonine kinases: Other > NEK family
- Chromosome and associated proteins > Eukaryotic type > Centrosome formation proteins > Microtubules and associated factors > Microtubule-associated proteins

[Genes in model organisms]
- Homo sapiens (human): NEK3
- Mus musculus (house mouse): Nek3
- Rattus norvegicus (rat): Nek3
- Danio rerio (zebrafish): nek3

[References]
- Schultz SJ and Nigg EA. Identification of 21 novel human protein kinases, including 3 members of a family related to the cell cycle regulator nimA of Aspergillus nidulans. Cell Growth Differ 4:821-30 (1993) PMID:8274451
